Organism: Escherichia coli K-12 MG1655
Source: RegulonDB 14.5
Location: 304495-310026, reverse strand
Promoter sequences: the transcription start is the capital letter

Genes in order:
1. ecpB (b0292): putative fimbrial chaperone EcpB
2. ecpC (b0291): putative fimbrial usher protein EcpC
3. ecpD (b0290): fimbrial adhesin EcpD
4. ecpE (b0289): putative fimbrial chaperone EcpE

Transcription units:
- ecpB, ecpC, ecpD, ecpE, from promoter ecpBp1, start -93 from ecpB, sequence aatggtaccaccgcagtaacagattacagcactctaccggaaggcatctggagcggcgacGttagcgtacagttcgacgcg. Weak evidence.
- ecpB, ecpC, ecpD, ecpE, from promoter ecpBp2, start -50 from ecpB, sequence gcatctggagcggcgacgttagcgtacagttcgacgcgacctggaccagttaatctctctGatgtaccagcaggggtagcc. Weak evidence.

Operon: ecpBCDE
